2,2',4,4'-tetrabromodiphenyl ether
Mytilus edulis, Comparative Toxicogenomics Database, MeSH C511295

2,2',4,4'-tetrabromodiphenyl ether results in decreased expression of protein:
- ADH, ATPSYNBETA, COX2, PEX10, TUBB (PMID 16603574)

2,2',4,4'-tetrabromodiphenyl ether results in increased expression of protein:
- CAT, CYP2A6, ECH1 (PMID 16603574)
- HSP70 (PMID 16581143)
